Organism: Yarrowia lipolytica (strain CLIB 122 / E 150) (Yeast) (Candida lipolytica)

Member: Deoxyhypusine synthase, gene DYS1 (YALI0B00726g), UniProt Q6CG56, EC 2.5.1.46
  [eIF5A protein]-L-lysine + spermidine = [eIF5A protein]-deoxyhypusine + propane-1,3-diamine [RHEA:33299]
  Cofactors: NAD(+)
Member: Deoxyhypusine hydroxylase, gene LIA1 (YALI0A08129g), UniProt Q6CHJ7, EC 1.14.99.29
  [eIF5A protein]-deoxyhypusine + AH2 + O2 = [eIF5A protein]-hypusine + A + H2O [RHEA:14101]
  Cofactors: Fe(2+)
  Location: Cytoplasm. Nucleus
  Evidence for the pathway: by sequence model

Pathway: eIF5A hypusination (protein modification) in Yarrowia lipolytica (strain CLIB 122 / E 150) (Yeast) (Candida lipolytica).
